# ubiquitin-large subunit ribosomal protein L40e
KEGG ortholog K02927
Symbol: RP-L40e, RPL40, UBA52

Pathways:
- Ribosome (map03010)
- Ubiquitin mediated proteolysis (map04120)
- Mitophagy - animal (map04137)
- Autophagy - animal (map04140)
- Parkinson disease (map05012)
- Pathways of neurodegeneration - multiple diseases (map05022)
- Shigellosis (map05131)
- Kaposi sarcoma-associated herpesvirus infection (map05167)
- Coronavirus disease - COVID-19 (map05171)

Functional classification:
- KEGG Orthology (KO) > Brite Hierarchies > Protein families: genetic information processing > Ribosome
- KEGG Orthology (KO) > Brite Hierarchies > Protein families: genetic information processing > Ubiquitin system
- Ribosome > Ribosomal proteins > Eukaryotes > Large subunit
- Ribosome > Ribosomal proteins > Archaea > Large subunit
- Ubiquitin system > Ubiquitins and ubiquitin-like proteins > Ubiquitins
- Ribosomal proteins [br01610.html] > Ribosomal proteins in prokaryotes and eukaryotes

Genes in model organisms:
- Homo sapiens (human): UBA52
- Mus musculus (house mouse): Uba52
- Drosophila melanogaster (fruit fly): RpL40
- Caenorhabditis elegans (nematode): ubq-2
- Saccharomyces cerevisiae (budding yeast): RPL40A, RPL40B
- Arabidopsis thaliana (thale cress): AT2G36170, UBQ1
- Rattus norvegicus (rat): Uba52-ps19, Uba52
- Danio rerio (zebrafish): uba52
- Schizosaccharomyces pombe (fission yeast): ubi1, ubi2
- Oryza sativa japonica (Japanese rice): 107277317, 136351794, OJ1175C11.2, 4332312, 4343261, 4347232, 4347411, UBQ2

Cross-references:
- COG: COG1552
- GO: 0022625

References:
- Komander D. The emerging complexity of protein ubiquitination. Biochem Soc Trans 37:937-53 (2009) doi:10.1042/BST0370937
- Odintsova TI et al. Characterization and analysis of posttranslational modifications of the human large cytoplasmic ribosomal subunit proteins by mass spectrometry and Edman sequencing. J Protein Chem 22:249-58 (2003) doi:10.1023/a:1025068419698
